Transport, Outer Membrane in Escherichia coli SE11
Subsystem of iECSE_1348, a genome-scale metabolic model of Escherichia coli SE11. It holds 46 reactions and 24 genes.

1. 1,4-alpha-D-glucan transport via diffusion (extracellular to periplasm) irreversible, EC 2.4.1.161
   1,4-alpha-D-glucan [extracellular space] → 1,4-alpha-D-glucan [periplasm]
   Genes: ECSE_4327

2. N-acetylneuraminate transport via diffusion (extracellular to periplasm)
   N-Acetylneuraminate [extracellular space] ⇌ N-Acetylneuraminate [periplasm]
   Genes: ECSE_4583 or ECSE_0988 or ECSE_2483

3. Adenosine transport via diffusion (extracellular to periplasm)
   Adenosine [extracellular space] ⇌ Adenosine [periplasm]
   Genes: ECSE_0433

4. Adenosylcobalimin transport via ton system (extermal)
   Adenosylcobalamin [extracellular space] + H+ [periplasm] → Adenosylcobalamin [periplasm] + H+ [cytosol]
   Genes: ECSE_4261 and (ECSE_1301 and ECSE_3289 and ECSE_3290)

5. Aerobactin secretion (to extracellular)
   Aerobactin minus Fe3 [periplasm] + H+ [periplasm] → Aerobactin minus Fe3 [extracellular space] + H+ [cytosol]

6. Aerobactin transport via ton system (extracellular)
   Aerobactin [extracellular space] + H+ [periplasm] → Aerobactin [periplasm] + H+ [cytosol]

7. Cobinamide transport via ton system (extermal)
   Cobinamide [extracellular space] + H+ [periplasm] → Cobinamide [periplasm] + H+ [cytosol]
   Genes: ECSE_4261 and (ECSE_1301 and ECSE_3289 and ECSE_3290)

8. Cob(1)alamin transport via ton system (extermal)
   Cob(I)alamin [extracellular space] + H+ [periplasm] → Cob(I)alamin [periplasm] + H+ [cytosol]
   Genes: ECSE_4261 and (ECSE_1301 and ECSE_3289 and ECSE_3290)

9. Chloramphenicol transport via TolC system
   Chloramphenicol [periplasm] + H+ [periplasm] → Chloramphenicol [extracellular space] + H+ [cytosol]
   Genes: ECSE_0488 and ECSE_2751 and ECSE_3316

10. Coprogen transport via ton system (extracellular)
   Coprogen [extracellular space] + H+ [periplasm] → Coprogen [periplasm] + H+ [cytosol]
   Genes: ECSE_1166 and (ECSE_1301 and ECSE_3289 and ECSE_3290)

11. Deoxyadenosine transport via diffusion (extracellular to periplasm)
   Deoxyadenosine [extracellular space] ⇌ Deoxyadenosine [periplasm]
   Genes: ECSE_0433

12. Copper transport out via proton antiport
   Cu+ [cytosol] + H+ [extracellular space] → Cu+ [extracellular space] + H+ [cytosol]
   Genes: ECSE_0636 and ECSE_0637 and ECSE_0638 and ECSE_0639

13. Deoxycytidine transport via diffusion (extracellular to periplasm)
   Deoxycytidine [extracellular space] ⇌ Deoxycytidine [periplasm]
   Genes: ECSE_0433

14. Fatty acid (dodecanoate) transport via facilitated irreversible diffusion (extracellular to periplasm)
   Dodecanoate (n-C12:0) [extracellular space] → Dodecanoate (n-C12:0) [periplasm]
   Genes: ECSE_2653

15. Deoxyuridine transport via diffusion (extracellular to periplasm)
   Deoxyuridine [extracellular space] ⇌ Deoxyuridine [periplasm]
   Genes: ECSE_0433

16. Ferric 2,3-dihydroxybenzoylserine transport via ton system (extracellular)
   Ferric 2,3-dihydroxybenzoylserine [extracellular space] + H+ [periplasm] → Ferric 2,3-dihydroxybenzoylserine [periplasm] + H+ [cytosol]
   Genes: (ECSE_0861 and (ECSE_1301 and ECSE_3289 and ECSE_3290)) or (ECSE_2422 and (ECSE_1301 and ECSE_3289 and ECSE_3290))

17. Fe(III)hydroxamine transport via ton system (extracellular)
   Fe(III)hydroxamate [extracellular space] + H+ [periplasm] → Fe(III)hydroxamate [periplasm] + H+ [cytosol]
   Genes: ECSE_0151 and (ECSE_1301 and ECSE_3289 and ECSE_3290)

18. Ferrichrome transport via ton system (extracellular)
   Ferrichrome [extracellular space] + H+ [periplasm] → Ferrichrome [periplasm] + H+ [cytosol]
   Genes: ECSE_0151 and (ECSE_1301 and ECSE_3289 and ECSE_3290)

19. Fusidic acid transport via TolC system
   Fusidic acid [periplasm] + H+ [periplasm] → Fusidic acid [extracellular space] + H+ [cytosol]
   Genes: ECSE_0488 and ECSE_2751 and ECSE_3316

20. Fe-enterobactin transport via ton system (extracellular)
   Fe-enterobactin [extracellular space] + H+ [periplasm] → Fe-enterobactin [periplasm] + H+ [cytosol]
   Genes: ECSE_0649 and (ECSE_1301 and ECSE_3289 and ECSE_3290)

21. Ferroxamine transport via ton system (extracellular)
   Generic ferrioxamine-Fe-III [extracellular space] + H+ [periplasm] → Generic ferrioxamine-Fe-III [periplasm] + H+ [cytosol]
   Genes: ECSE_0151 and (ECSE_1301 and ECSE_3289 and ECSE_3290)

22. Glucose transport via diffusion (extracellular to periplasm)
   D-Glucose [extracellular space] → D-Glucose [periplasm]
   Genes: ECSE_4327

23. Guanine transport via diffusion (extracellular to periplasm)
   Guanine [extracellular space] ⇌ Guanine [periplasm]
   Genes: ECSE_0433

24. Hexadecanoate transport via facilitated irreversible diffusion (extracellular to periplasm)
   Hexadecanoate (n-C16:0) [extracellular space] → Hexadecanoate (n-C16:0) [periplasm]
   Genes: ECSE_2653

25. Hexadecenoate transport via facilitated irreversible diffusion (extracellular to periplasm)
   Hexadecenoate (n-C16:1) [extracellular space] → Hexadecenoate (n-C16:1) [periplasm]
   Genes: ECSE_2653

26. Inosine transport via diffusion (extracellular to periplasm)
   Inosine [extracellular space] ⇌ Inosine [periplasm]
   Genes: ECSE_0433

27. MaltopentaoseMaltotriose transport via diffusion (extracellular to periplasm) irreversible
   Maltopentaose [extracellular space] → Maltopentaose [periplasm]
   Genes: ECSE_4327

28. Maltotriose transport via diffusion (extracellular to periplasm) irreversible
   Maltotriose [extracellular space] → Maltotriose [periplasm]
   Genes: ECSE_4327

29. MaltotetraoseMaltotriose transport via diffusion (extracellular to periplasm) irreversible
   Maltotetraose [extracellular space] → Maltotetraose [periplasm]
   Genes: ECSE_4327

30. MaltoseMaltotriose transport via diffusion (extracellular to periplasm) irreversible
   Maltose [extracellular space] → Maltose [periplasm]
   Genes: ECSE_4327

31. Maltohexaose transport via diffusion (extracellular to periplasm) irreversible
   Maltohexaose [extracellular space] → Maltohexaose [periplasm]
   Genes: ECSE_4327

32. Minocycline transport via TolC system
   H+ [periplasm] + Minocycline [periplasm] → H+ [cytosol] + Minocycline [extracellular space]
   Genes: ECSE_0488 and ECSE_2751 and ECSE_3316

33. Myo-inositol phosphate transport via diffusion (extracellular to periplasm)
   Myo-Inositol hexakisphosphate [extracellular space] → Myo-Inositol hexakisphosphate [periplasm]

34. Doxorubicin transport via TolC system
   Doxorubicin [periplasm] + H+ [periplasm] → Doxorubicin [extracellular space] + H+ [cytosol]
   Genes: ECSE_0488 and ECSE_2751 and ECSE_3316

35. Octadecanoate transport via facilitated irreversible diffusion (extracellular to periplasm)
   Octadecanoate (n-C18:0) [extracellular space] → Octadecanoate (n-C18:0) [periplasm]
   Genes: ECSE_2653

36. Octadecenoate (n-C18:1) transport via facilitated irreversible diffusion (extracellular to periplasm)
   Octadecenoate (n-C18:1) [extracellular space] → Octadecenoate (n-C18:1) [periplasm]
   Genes: ECSE_2653

37. Protoheme transport irreversible out via diffusion (periplasm to extracellular)
   Protoheme [periplasm] → Protoheme [extracellular space]

38. Uridine transport via diffusion (extracellular to periplasm)
   Uridine [extracellular space] ⇌ Uridine [periplasm]
   Genes: ECSE_0433

39. Tetradecanoate transport via facilitated irreversible diffusion (extracellular to periplasm)
   Tetradecanoate (n-C14:0) [extracellular space] → Tetradecanoate (n-C14:0) [periplasm]
   Genes: ECSE_2653

40. Tetradecenoate transport via facilitated irreversible diffusion (extracellular to periplasm)
   Tetradecenoate (n-C14:1) [extracellular space] → Tetradecenoate (n-C14:1) [periplasm]
   Genes: ECSE_2653

41. Tetracycline transport via TolC system
   H+ [periplasm] + Tetracycline [periplasm] → H+ [cytosol] + Tetracycline [extracellular space]
   Genes: ECSE_0488 and ECSE_2751 and ECSE_3316

42. 4-hydroxyphenylacetate transport via diffusion (extracellular to periplasm)
   4-Hydroxyphenylacetate [extracellular space] ⇌ 4-Hydroxyphenylacetate [periplasm]
   Genes: ECSE_0261 or ECSE_0988 or ECSE_1460 or ECSE_2483

43. Novobiocin transport via diffusion (extracellular to periplasm)
   Novobiocin [extracellular space] ⇌ Novobiocin [periplasm]
   Genes: none (spontaneous)

44. Novobiocin transport via TolC system
   H+ [periplasm] + Novobiocin [periplasm] → H+ [cytosol] + Novobiocin [extracellular space]
   Genes: ECSE_0488 and ECSE_2751 and ECSE_3316

45. Rifampin transport via diffusion (extracellular to periplasm)
   Rifampin [extracellular space] ⇌ Rifampin [periplasm]
   Genes: none (spontaneous)

46. Rifampin transport via TolC system
   H+ [periplasm] + Rifampin [periplasm] → H+ [cytosol] + Rifampin [extracellular space]
   Genes: ECSE_0488 and ECSE_2751 and ECSE_3316